Left side:
- progesterone: CHEBI:17026; formula C21H30O2, charge 0; SMILES CC(=O)[C@H]1CC[C@H]2[C@@H]3CCC4=CC(=O)CC[C@]4(C)[C@H]3CC[C@]12C
- NADPH [NADPH(4−)]: CHEBI:57783; formula C21H26N7O17P3, charge -4; SMILES NC(=O)C1=CN([C@@H]2O[C@H](COP(=O)([O-])OP(=O)([O-])OC[C@H]3O[C@@H](n4cnc5c(N)ncnc54)[C@H](OP(=O)([O-])[O-])[C@@H]3O)[C@@H](O)[C@H]2O)C=CC1
- H(+) [hydron]: CHEBI:15378; formula H, charge 1; SMILES [H+]
Right side:
- 5beta-pregnan-3,20-dione [5β-pregnane-3,20-dione]: CHEBI:30154; formula C21H32O2, charge 0; SMILES CC(=O)[C@H]1CC[C@H]2[C@@H]3CC[C@@H]4CC(=O)CC[C@]4(C)[C@H]3CC[C@]12C
- NADP(+) [NADP(3−)]: CHEBI:58349; formula C21H25N7O17P3, charge -3; SMILES NC(=O)c1ccc[n+]([C@@H]2O[C@H](COP(=O)([O-])OP(=O)([O-])OC[C@H]3O[C@@H](n4cnc5c(N)ncnc54)[C@H](OP(=O)([O-])[O-])[C@@H]3O)[C@@H](O)[C@H]2O)c1
Reaction SMILES (left to right): [H][C@@]12CCC3=CC(=O)CC[C@]3(C)[C@@]1([H])CC[C@]1(C)[C@@H](C(C)=O)CC[C@@]21[H].NC(=O)C1=CN([C@@H]2O[C@H](COP(=O)([O-])OP(=O)([O-])OC[C@H]3O[C@@H](N4C=NC5=C4N=CN=C5N)[C@H](OP(=O)([O-])[O-])[C@@H]3O)[C@@H](O)[C@H]2O)C=CC1.[H+]>>[H][C@]12CC[C@]3([H])[C@]([H])(CC[C@]4(C)[C@@H](C(C)=O)CC[C@@]34[H])[C@@]1(C)CCC(=O)C2.NC(=O)C1=CC=C[N+]([C@@H]2O[C@H](COP(=O)([O-])OP(=O)([O-])OC[C@H]3O[C@@H](N4C=NC5=C4N=CN=C5N)[C@H](OP(=O)([O-])[O-])[C@@H]3O)[C@@H](O)[C@H]2O)=C1
Status: approved, chemically balanced.

Enzymes curated in Swiss-Prot (4 proteins, 4 organisms):
- Homo sapiens (Human): AKR1D1, Aldo-keto reductase family 1 member D1 (P51857; physiological direction left-to-right; experimental; PMID:11342103, PMID:21255593)
- Mus musculus (Mouse): Akr1d1, Aldo-keto reductase family 1 member D1 (Q8VCX1; physiological direction left-to-right; by similarity)
- Oryctolagus cuniculus (Rabbit): AKR1D1, Aldo-keto reductase family 1 member D1 (Q9TV64; physiological direction left-to-right; by similarity)
- Rattus norvegicus (Rat): Akr1d1, Aldo-keto reductase family 1 member D1 (P31210; physiological direction left-to-right; by similarity)

Literature: PMID:11342103, PMID:21255593

These participants make up RHEA:46660: progesterone + NADPH + H(+) = 5beta-pregnan-3,20-dione + NADP(+)
Gene Ontology function: GO:0047787 Delta4-3-oxosteroid 5beta-reductase activity
Specific form of: a 3-oxo-5beta-steroid + NADP(+) = a 3-oxo-Delta(4)-steroid + NADPH + H(+) (RHEA:54412)
